Curated chemical-gene interactions, Comparative Toxicogenomics Database
Organism: Rattus norvegicus

Effects on cell and tissue processes:
- the compound results in increased membrane lipid catabolic process, in Brain, Mitochondria (PMID 8383815)
- the compound results in increased membrane lipid catabolic process, in Brain, Myelin Sheath (PMID 8383815)
- the compound results in increased positive regulation of cell death, in Liver, Cell Line, Tumor (PMID 25686698)
- the compound results in decreased positive regulation of mitochondrial membrane potential, in Liver, Cell Line, Tumor (PMID 25686698)
- the compound results in decreased regulation of plasma membrane organization, in Liver, Cell Line, Tumor (PMID 25686698)
- the compound results in decreased spike train, in Brain, Neurons (PMID 29432603)

Compound: Thioridazine (MeSH D013881)
